Memory impairment
Organism: Homo sapiens
Source: DisGeNet, disease

Members (40):
1. ACHE, AKAP5, APP, AVP, BCL2, CHRM1, CHRNA7, COMT, DRD2, GABRA5, GIT1, GRPR, HLA-DPB1, HRH3, HTR1A, HTR6, HTR7, IGF2, IL1B, INS, KL, LNPEP, MAGI2, MAPT, MDK, MIF, NPY, NQO2, PNOC, PSEN1, REL, SIGMAR1, SLC17A6, SLC17A7, SLC6A3, SLC6A4, SPHK2, STAT3, SYP, VEGFA